2',3'-cyclic-nucleotide 2'-phosphodiesterase / phosphoenolpyruvate phosphatase
KEGG ortholog K24670
EC: 3.1.4.16, 3.1.3.60

Reactions catalysed
- 2',3'-Cyclic AMP + H2O <=> 3'-AMP (R03537)
- 2',3'-Cyclic UMP + H2O <=> 3'-UMP (R03538)
- 2',3'-Cyclic CMP + H2O <=> 3'-CMP (R03929)
- 2',3'-Cyclic GMP + H2O <=> Guanosine 3'-phosphate (R05135)

Pathways
- Purine metabolism (map00230)
- Pyrimidine metabolism (map00240)
- Metabolic pathways (map01100)

Functional classification
- Enzymes > 3. Hydrolases > 3.1  Acting on ester bonds > 3.1.3  Phosphoric-monoester hydrolases > 3.1.3.60  phosphoenolpyruvate phosphatase
- Enzymes > 3. Hydrolases > 3.1  Acting on ester bonds > 3.1.4  Phosphoric-diester hydrolases > 3.1.4.16  2',3'-cyclic-nucleotide 2'-phosphodiesterase

Cross-references
- COG: COG1692
- GO: 0008663 0050189

References
- Shin DH et al. Structural and enzymatic characterization of DR1281: A calcineurin-like phosphoesterase from Deinococcus radiodurans. Proteins 70:1000-9 (2008) doi:10.1002/prot.21584
